Enzyme: ALK (ALK receptor tyrosine kinase)
Species: Homo sapiens
Database: iPTMnet

Substrates (phosphorylation sites) (7):
- SFPQ (splicing factor proline and glutamine rich): Y293 (SIGNOR); Y293 (UniProt); PMID 17537995
- ELP3 (elongator acetyltransferase complex subunit 3): Y202 (UniProt); PMID 15592455
- PKM (pyruvate kinase M1/2): Y105 (RLIMS-P); PMID 23814019
- WAS (WASP actin nucleation promoting factor): Y102 (RLIMS-P); PMID 27694894
- GSK3B (glycogen synthase kinase 3 beta): S9 (RLIMS-P); PMID 22179823
- GRB2 (growth factor receptor bound protein 2): Y160 (SIGNOR); PMID 20554525
- ALK (ALK receptor tyrosine kinase): Y1282 (HPRD); Y1283 (HPRD); Y1604 (HPRD); Y1278 (neXtProt); PMID 9174053, 9819383, 15938644
